Organism: Homo sapiens
Source: Integrins, flag

Members (25):
1. ITGA1, ITGA10, ITGA11, ITGA2, ITGA2B, ITGA3, ITGA5, ITGA6, ITGA7, ITGA8, ITGA9, ITGAD, ITGAE, ITGAL, ITGAM, ITGAV, ITGAX, ITGB1, ITGB2, ITGB3, ITGB4, ITGB5, ITGB6, ITGB7, ITGB8

Category: in Integrins